Benzo[a]pyrene-7,8-oxide (cpd10547) in ModelSEED biochemistry

formula C20H12O, charge 0, mass 268.0; SMILES C1=CC2OC2c2cc3ccc4cccc5ccc(c21)c3c45; InChIKey OLLMQFHYRYHKTD-UHFFFAOYSA-N

Synonyms: Benzo[a]pyrene-7,8-epoxide

KEGG C14850

Formed in:
- NADPH + O2 + H+ + Benzpyrene => H2O + NADP + Benzo[a]pyrene-7,8-oxide (rxn04883, EC 1.14.14.1)
Consumed in:
- H2O + Benzo[a]pyrene-7,8-oxide <=> Benzo[a]pyrene-7,8-diol (rxn04885, EC 3.3.2.9)
- H2O + Benzo[a]pyrene-7,8-oxide <=> Benzo[a]pyrene-cis-7,8-dihydrodiol (rxn15651, EC 3.3.2.9)